MNXR194449: pre-mycofactocin synthase

Reaction: 3-amino-5-[(4-hydroxyphenyl)methyl]-4,4-dimethyl-2-pyrrolidin-2-one (MNXM1115707) + O2 (MNXM735438) = 5-[(4-hydroxyphenyl)methyl]-3-imino-4,4-dimethylpyrrolidin-2-one (MNXM1115708) + H(+) (MNXM1) + H2O2 (MNXM732620)
Mass and charge balanced.
Compounds:
- 3-amino-5-[(4-hydroxyphenyl)methyl]-4,4-dimethyl-2-pyrrolidin-2-one (MNXM1115707; chebi:150863), C13H19N2O2, charge 1, SMILES CC1(C)C(CC2=CC=C(O)C=C2)NC(=O)C1[NH3+]
- O2 (MNXM735438; chebi:15379), O2, charge 0, SMILES O=O
- 5-[(4-hydroxyphenyl)methyl]-3-imino-4,4-dimethylpyrrolidin-2-one (MNXM1115708; chebi:150864), C13H16N2O2, charge 0, SMILES CC1(C)C(=N)C(=O)NC1CC1=CC=C(O)C=C1
- H(+) (MNXM1; mnx:PROTON), H, charge 1, SMILES [H+]
- H2O2 (MNXM732620; chebi:16240), H2O2, charge 0, SMILES [H]OO[H]
EC numbers: 1.4.3.26 (pre-mycofactocin synthase)

The same reaction in each source database:
- KEGG R12685: 3-Amino-5-[(4-hydroxyphenyl)methyl]-4,4-dimethylpyrrolidin-2-one + Oxygen <=> 5-[(4-Hydroxyphenyl)methyl]-3-imino-4,4-dimethylpyrrolidin-2-one + Hydrogen peroxide
- MetaCyc RXN-21242: 3-amino-5-[(4-hydroxyphenyl)methyl]-4,4-dimethyl-2-pyrrolidin-2-one + dioxygen => 5-[(4-hydroxyphenyl)methyl]-3-imino-4,4-dimethylpyrrolidin-2-one + hydrogen peroxide + H+
- Rhea 65512: 3-amino-5-[(4-hydroxyphenyl)methyl]-4,4-dimethyl-2-pyrrolidin-2-one + O2 = 5-[(4-hydroxyphenyl)methyl]-3-imino-4,4-dimethylpyrrolidin-2-one + H2O2 + H(+)
